MNXR105677: Y+LAT2 Utilized transport

Reaction: Na(+) (MNXM27) [side 1] + L-serine (MNXM737787) [side 2] + L-tryptophan (MNXM741553) [side 1] = Na(+) (MNXM27) [side 2] + L-serine (MNXM737787) [side 1] + L-tryptophan (MNXM741553) [side 2]
Mass and charge balanced. Transport between compartments.
Compounds:
- Na(+) (MNXM27; chebi:29101), Na, charge 1, SMILES [Na+]
- L-serine (MNXM737787; chebi:33384), C3H7NO3, charge 0, SMILES [NH3+][C@@H](CO)C(=O)[O-]
- L-tryptophan (MNXM741553; chebi:57912), C11H12N2O2, charge 0, SMILES [NH3+][C@@H](CC1=CNC2=C1C=CC=C2)C(=O)[O-]

The same reaction in each source database:
- BiGG r1750 (Y+LAT2 Utilized transport): Sodium [cytosol] + L-Tryptophan [cytosol] + L-Serine [extracellular] = L-Serine [cytosol] + Sodium [extracellular] + L-Tryptophan [extracellular]
- VMH r1750: Sodium [extracellular] + L-serine [cytosol] + L-tryptophan [extracellular] => Sodium [cytosol] + L-serine [extracellular] + L-tryptophan [cytosol]
